A KEGG ortholog group

## Functional classification
- KEGG Orthology (KO) > Brite Hierarchies > Protein families: genetic information processing > DNA repair and recombination proteins
- Enzymes > 3. Hydrolases > 3.1  Acting on ester bonds > 3.1.30  Endoribonucleases that are active with either ribo- or deoxyribonucleic acids and produce 5'-phosphomonoesters > 3.1.30.1  Aspergillus nuclease S1
- DNA repair and recombination proteins > Eukaryotic type > Other factors with a suspected DNA repair function > Nucleases

Name of this ortholog: nuclease S1
KEGG ortholog K05986
Symbol: NUCS
EC: 3.1.30.1

## Genes in model organisms
- Arabidopsis thaliana (thale cress): BFN1, ENDO2, ENDO4, ENDO3, ENDO5
- Oryza sativa japonica (Japanese rice): 4325993, 4325994, 4337238, 9269929

## References
- Lee BR et al. Cloning, characterization and overproduction of nuclease S1 gene (nucS) from Aspergillus oryzae. Appl Microbiol Biotechnol 44:425-31 (1995) PMID:8597544
- Koval T et al. Structural and Catalytic Properties of S1 Nuclease from Aspergillus oryzae Responsible for Substrate Recognition, Cleavage, Non-Specificity, and Inhibition. PLoS One 11:e0168832 (2016) doi:10.1371/journal.pone.0168832
